Pathway figure: Diagrammatic representation of the Ca2+ role in salt stress responses in plants
Paper: Calcium signaling and salt tolerance are diversely entwined in plants. Maryam Seifikalhor, et al. Plant Signal Behav. 2019;14(11):1665455. PMC6804723, F1

Caption: Diagrammatic representation of the Ca2+ role in salt stress responses in plants. Prominent role of Ca2+ under salt has been proposed in this scheme. Na+ influx to the cytosol is mediated by CNGC, HKT, GLR and AtNCl. Na+ efflux is derived by SOS. NHX and CAX are involved in Na+/H+ and Ca2+/H exchanges through vacuolar membrane, respectively. Ca2+ in the center implicates the Na+ current either by direct interaction with ion channels or indirectly through Ca2+ related modules (CBL-CIPK and CaM). FER activates Ca2+ channels via unknown pathway and bears a transient Ca2+signaling. AtNCL: Na+/Ca2+ exchanger-like protein, CAX: Vacuolar H+/Ca2+ antiporter, CNGS: Cyclic nucleotide gated channels, FER: FERONIA, GLR: Glutamate-activated channels, HKT: Na+ transporter, NHX: Vacuolar located Na+/H+ antiporters, SOS: Salt overly sensitive, SS: Salt stress.
